LRO1 (SGD:S000005291)
GO-CAM causal activity model. Organism: Saccharomyces cerevisiae S288C.

Annotated activities:
- LRO1 acts in ceramide metabolic process [PMID 22738231]
- LRO1 acts in triglyceride biosynthetic process [PMID 10747858]
- LRO1 acts in phospholipid homeostasis [PMID 31422915]
- LRO1 acts in lipid storage [PMID 10747858]
- LRO1 has phospholipid:diacylglycerol acyltransferase activity [PMID 10747858]
Other statements:
- LRO1 (active in nuclear inner membrane (existence starts and ends during meiotic interphase)) [PMID 42895506]
- LRO1 (located in endoplasmic reticulum) [PMID 26928762]
- LRO1 (located in lipid droplet) [PMID 22454508]
- LRO1 (located in nuclear inner membrane) [PMID 31422915, PMID 42895506]
- LRO1 (located in perinuclear endoplasmic reticulum) [PMID 22454508]